Mimosine
Gallus gallus, Comparative Toxicogenomics Database, MeSH D008898

Effects on cell and tissue processes:
- Mimosine results in increased negative regulation of angiogenesis, in Chick Embryo, Chorioallantoic Membrane (PMID 34000264)
